Olfr813 (MGI:MGI:3030647)
Organism: Mus musculus
Type: Gene Ontology causal activity model

Annotated activities:
- Or6c76b acts causally upstream of or within sensory perception of smell [PMID 14611657]
- Or6c76b acts causally upstream of or within G protein-coupled receptor signaling pathway [PMID 14611657]
- Or6c76b has olfactory receptor activity [PMID 14611657]
Other statements:
- Or6c76b (located in membrane) [PMID 14611657]